Category: Small MAF bZIP transcription factor family
Organism: Homo sapiens
Source: HGNC, mainclass

Members (3):
MAFF, MAFG, MAFK